MNXR205697: reaction in the MetaNetX namespace

Reaction: Apocarboxylase (Lys residue) (MNXM1563913) [side 1] = Apocarboxylase (Lys residue) (MNXM1563913) [side 2]
Mass and charge balanced. Transport between compartments.
Compounds:
- Apocarboxylase (Lys residue) (MNXM1563913; vmhM:apoC_Lys), C7H13N3O2*2, charge 0, SMILES [*]NC(=O)[C@H](CCCCN)NC([*])=O

The same reaction in each source database:
- VMH HMR_7660: Apocarboxylase (Lys residue) [cytosol] => Apocarboxylase (Lys residue) [extracellular]
